Pathway figure: Diagram depicting proliferative and survival signaling pathways in cells
Paper: Cholinergic receptor pathways involved in apoptosis, cell proliferation and neuronal differentiation. Rodrigo R Resende, et al. Cell Commun Signal. 2009;7:20-20. PMC2744676, F2
Automatic matches of the figure's words to Homo sapiens gene names (unchecked): EGF, PI3, MTOR, BAX, BAD, CDK6, CDK4, XIAP, EGFR
Automatic matches of the figure's words to Mus musculus gene names (unchecked): Egf, ras, Mtor, Pd, Bax, Bad, Cdk6, Cdk4, Xiap, Egfr

Caption: Diagram depicting proliferative and survival signaling pathways in cells. In vitro, the homomeric and heteromeric nAChRs jointly stimulate the indicated signaling cascades. Yellow arrows indicate proliferative pathways triggered by nAChRs. This activation triggers the MAP kinase pathway, leading to DNA synthesis. Sustained mitogenic signaling induces to S-phase entry. Black arrows indicate nAChR survival and proliferation pathways triggered by intracellular calcium increases involving indirect activation of β-adrenergic receptor signaling, which in turn, induces activation of epidermal growth factor (EGF) receptor leading to the cascade indicated by blue arrows. α7 nAChR and heteromeric α-βnAChRs are activated by their agonists. Influx of Ca2+ and other cations through the nAChRs and voltage-gated Ca2+ channels trigger the release of adrenaline and noradrenalin. Adenylyl cyclase activation downstream of β-adrenergic receptors induce the cyclic AMP-protein kinase A (PKA)-CREB (cAMP response element-binding protein) pathway, transactivates epidermal growth factor receptor (EGFR) and induces the release of EGF, and perhaps another growth factors. The responsiveness of this pathway is enhanced by α7 nAChR-mediated activation of Ras through β-arrestin-dependent SRC signaling. In turn, the EGFR activates the Akt pathway and its downstream effectors, X-linked inhibitor of apoptosis protein (XIAP)-survivin and nuclear factor-κB (NF-κB).
